MNXR194221: reaction in the MetaNetX namespace

Reaction: (9Z)-octadecenoate + L-tyrosine = N-(9Z-octadecenoyl)-L-tyrosine + H2O
Mass and charge balanced.
Compounds:
- (9Z)-octadecenoate (MNXM1364393; chebi:30823), C18H33O2, charge -1, SMILES CCCCCCCC/C=C\CCCCCCCC(=O)[O-]
- L-tyrosine (MNXM76; chebi:58315), C9H11NO3, charge 0, SMILES [NH3+][C@@H](CC1=CC=C(O)C=C1)C(=O)[O-]
- N-(9Z-octadecenoyl)-L-tyrosine (MNXM63931; chebi:149734), C27H42NO4, charge -1, SMILES CCCCCCCC/C=C\CCCCCCCC(=O)N[C@@H](CC1=CC=C(O)C=C1)C(=O)[O-]
- H2O (WATER; mnx:WATER), H2O, charge 0, SMILES [H]O[H]

The same reaction in each source database:
- Rhea 64184: N-(9Z-octadecenoyl)-L-tyrosine + H2O = L-tyrosine + (9Z)-octadecenoate
